# Hmgcr, 3-hydroxy-3-methylglutaryl-Coenzyme A reductase (Mus musculus)

Lipid-related gene in the LIPID MAPS Proteome Database (LMP002414). Gene ID 15357. UniProt Q01237.

Synonyms: HMG-CoAR; Red
Map Location: 13 D1 13 50.65 cM
EC Number: 1.1.1.34
Catalytic Activity: (R)-mevalonate + CoA + 2 NADP(+) = (S)-3- hydroxy-3-methylglutaryl-CoA + 2 NADPH. {ECO:0000255 PROSITE- ProRule:PRU10003}.
Enzyme Regulation: Regulated by a negative feedback mechanism through sterols and non-sterol metabolites derived from mevalonate.
Function: Transmembrane glycoprotein that is the rate-limiting enzyme in cholesterol biosynthesis as well as in the biosynthesis of nonsterol isoprenoids that are essential for normal cell function including ubiquinone and geranylgeranyl proteins.
Pathway: Metabolic intermediate biosynthesis; (R)-mevalonate biosynthesis; (R)-mevalonate from acetyl-CoA: step 3/3.
Ptm: N-glycosylated. Deglycosylated by NGLY1 on release from the endoplasmic reticulum (ER) in a sterol-mediated manner. {ECO:0000250}.
Ptm: Undergoes sterol-mediated ubiquitination and ER-association degradation (ERAD). Accumulation of sterols in the endoplasmic reticulum (ER) membrane, triggers binding of the reductase to the ER membrane protein INSIG1. This INSIG binding leads to the recruitment of the ubiquitin ligase, AMFR/gp78, initiating ubiquitination of the reductase. The ubiquitinated reductase is then extracted from the ER membrane and delivered to cytosolic 26S proteosomes by a mechanism probably mediated by the ATPase Valosin-containing protein VCP/p97. Lys-248 is the main site of ubiquitination. Ubiquitination is enhanced by the presence of a geranylgeranylated protein (By similarity). {ECO:0000250}.
Similarity: Belongs to the HMG-CoA reductase family. {ECO:0000305}.
Similarity: Contains 1 SSD (sterol-sensing) domain. {ECO:0000255 PROSITE-ProRule:PRU00199}.
Subcellular Location: Endoplasmic reticulum membrane {ECO:0000250}; Multi-pass membrane protein {ECO:0000250}.
Subunit: Homodimer. Interacts with INSIG1 (via its SSD); the interaction, accelerated by sterols, leads to the recruitment of HMGCR to AMFR/gp78 for its ubiquitination by the sterol-mediated ERAD pathway. Interacts with UBIAD1 (By similarity). {ECO:0000250}.
KEGG pathways: AMPK signaling pathway; Bile secretion
GO function: NADPH binding (IEA); hydroxymethylglutaryl-CoA reductase (NADPH) activity (IDA); hydroxymethylglutaryl-CoA reductase activity (IEA)
GO process: aging (IEA); cholesterol biosynthetic process (IDA); coenzyme A metabolic process (IEA); isoprenoid biosynthetic process (IEA); myoblast differentiation (IEA); negative regulation of MAP kinase activity (IGI); negative regulation of insulin secretion involved in cellular response to glucose stimulus (IEA); negative regulation of striated muscle cell apoptotic process (IEA); negative regulation of vasodilation (IEA); negative regulation of wound healing (IEA); positive regulation of ERK1 and ERK2 cascade (IEA); positive regulation of cardiac muscle cell apoptotic process (IEA); positive regulation of skeletal muscle tissue development (IEA); positive regulation of smooth muscle cell proliferation (IEA); positive regulation of stress-activated MAPK cascade (IEA); protein tetramerization (IEA); response to ethanol (IEA); response to nutrient (IEA); ubiquinone metabolic process (IEA); visual learning (IGI)
GO component: endoplasmic reticulum membrane (IEA); integral component of membrane (IEA); peroxisomal membrane (IEA)
Domains: Hydroxymethylglutaryl-CoA reductase, N-terminal; Hydroxymethylglutaryl-CoA reductase, class I/II; Hydroxymethylglutaryl-CoA reductase, class I/II, NAD/NADP-binding domain; Hydroxymethylglutaryl-CoA reductase, class I/II, catalytic domain; Hydroxymethylglutaryl-CoA reductase, class I/II, conserved site; Hydroxymethylglutaryl-CoA reductase, class I/II, substrate-binding domain; Hydroxymethylglutaryl-CoA reductase, eukaryotic/arcaheal type; Hydroxymethylglutaryl-CoA reductase, metazoan; Sterol-sensing domain